# D-fructofuranose
Type: small molecule
Organism: Homo sapiens
Identifier: CHEBI:37721

Curated causal relations that act on it:
SLC2A5 (Solute carrier family 2, facilitated glucose transporter member 5) up-regulates the quantity of D-fructofuranose (small molecule) by relocalization.
  Evidence (PMID 28083649; Homo sapiens): Although increased dietary fructose consumption is associated with metabolic impairments, the mechanisms and regulation of intestinal fructose absorption are poorly understood. GLUT5 is considered to be the main intestinal fructose transporter.